(8E,10R,12Z)-10-hydroperoxyoctadeca-8,12-dienoate = (12S,13R)-epoxy-(10R)-hydroxy-(8E)-octadecenoate
Rhea reaction RHEA:75639

Left side:
- (8E,10R,12Z)-10-hydroperoxyoctadeca-8,12-dienoate [(8E,10R,12Z)-10-hydroperoxy-8,12-octadecadienoate]: CHEBI:63324; formula C18H31O4, charge -1; SMILES CCCCC/C=C\C[C@H](/C=C/CCCCCCC(=O)[O-])OO
Right side:
- (12S,13R)-epoxy-(10R)-hydroxy-(8E)-octadecenoate [(12S,13R)-epoxy-(10R)-hydroxy-(8E)-octadecenoate(1−)]: CHEBI:194375; formula C18H31O4, charge -1; SMILES CCCCC[C@H]1O[C@H]1C[C@@H](O)/C=C/CCCCCCC(=O)[O-]
Reaction SMILES (left to right): CCCCC/C=C\C[C@H](/C=C/CCCCCCC(=O)[O-])OO>>CCCCC[C@H]1O[C@H]1C[C@@H](O)/C=C/CCCCCCC(=O)[O-]
Status: approved, chemically balanced.

Enzymes curated in Swiss-Prot (2 proteins, 2 organisms):
- Fusarium oxysporum (strain Fo5176) (Fusarium vascular wilt): FOXB_03425, Bifunctional dioxygenase (DOX)-epoxy alcohol synthase (EAS) (F9FAJ9; physiological direction left-to-right; experimental; PMID:25121983)
- Pyricularia oryzae (strain 70-15 / ATCC MYA-4617 / FGSC 8958) (Rice blast fungus) (Magnaporthe oryzae): MGG_10859, Bifunctional dioxygenase (DOX)-epoxy alcohol synthase (EAS) (G4N2X9; physiological direction left-to-right; experimental; PMID:25121983)

Literature: PMID:25121983
